Paraquat
Chilo suppressalis, Comparative Toxicogenomics Database, MeSH D010269

Paraquat results in increased expression of mRNA:
- SOD2 (PMID 29939281)

Interactions in context:
- SOD2 protein results in decreased susceptibility to Paraquat (PMID 29939281)
